CHD5
Organism: Homo sapiens
Identifier: Q8TDI0
Protein name: ATP-dependent chromatin remodeler CHD5

Regulation collected from pathway and interaction resources:
ATM (Serine-protein kinase ATM) acts on CHD5 [SPIKE; PMID 17525332]
ATR (Serine/threonine-protein kinase ATR) acts on CHD5 [SPIKE; PMID 18077418]
AR (Androgen receptor) regulates transcription of CHD5 [HTRIdb; PMID 20610535]
CTCF (Transcriptional repressor CTCF) regulates transcription of CHD5 [PAZAR, ReMap, DoRothEA confidence B; PMID 21795385]
ESR2 (Estrogen receptor beta) regulates transcription of CHD5 [PAZAR; PMID 21235772]
HNF4A (Hepatocyte nuclear factor 4-alpha) regulates transcription of CHD5 [HOCOMOCO, JASPAR, PAZAR, DoRothEA confidence C; PMID 21646355]

Intercellular roles and location: intracellular